SMAD3-SMAD4-FOXO1 complex

Organism: Homo sapiens

Subunits
Forkhead box protein O1 (FOXO1, UniProt Q12778). Transcription factor that is the main target of insulin signaling and regulates metabolic homeostasis in response to oxidative stress. Binds to the insulin response element (IRE) with consensus sequence 5'-TT[G/A]TTTTG-3' and the related Daf-16 family binding element (DBE) with consensus sequence 5'-TT[G/A]TTTAC-3'. Activity suppressed by insulin. Main regulator of redox balance and osteoblast numbers and controls bone mass. Orchestrates the endocrine function of the skeleton in regulating glucose metabolism. Acts synergistically with ATF4 to suppress osteocalcin/BGLAP activity, increasing glucose levels and triggering glucose intolerance and insulin insensitivity. Also suppresses the transcriptional activity of RUNX2, an upstream activator of osteocalcin/BGLAP. In hepatocytes, promotes gluconeogenesis by acting together with PPARGC1A and CEBPA to activate the expression of genes such as IGFBP1, G6PC and PCK1. Important regulator of cell death acting downstream of CDK1, PKB/AKT1 and SKT4/MST1. Promotes neural cell death. Mediates insulin action on adipose tissue. Regulates the expression of adipogenic genes such as PPARG during preadipocyte differentiation and, adipocyte size and adipose tissue-specific gene expression in response to excessive calorie intake. Regulates the transcriptional activity of GADD45A and repair of nitric oxide-damaged DNA in beta-cells. Required for the autophagic cell death induction in response to starvation or oxidative stress in a transcription-independent manner.
Mothers against decapentaplegic homolog 3 (SMAD3, UniProt P84022). Receptor-regulated SMAD (R-SMAD) that is an intracellular signal transducer and transcriptional modulator activated by TGF-beta (transforming growth factor) and activin type 1 receptor kinases. Binds the TRE element in the promoter region of many genes that are regulated by TGF-beta and, on formation of the SMAD3/SMAD4 complex, activates transcription. Also can form a SMAD3/SMAD4/JUN/FOS complex at the AP-1/SMAD site to regulate TGF-beta-mediated transcription. Has an inhibitory effect on wound healing probably by modulating both growth and migration of primary keratinocytes and by altering the TGF-mediated chemotaxis of monocytes. This effect on wound healing appears to be hormone-sensitive. Regulator of chondrogenesis and osteogenesis and inhibits early healing of bone fractures. Positively regulates PDPK1 kinase activity by stimulating its dissociation from the 14-3-3 protein YWHAQ which acts as a negative regulator.
Mothers against decapentaplegic homolog 4 (SMAD4, UniProt Q13485). In muscle physiology, plays a central role in the balance between atrophy and hypertrophy. When recruited by MSTN, promotes atrophy response via phosphorylated SMAD2/4. MSTN decrease causes SMAD4 release and subsequent recruitment by the BMP pathway to promote hypertrophy via phosphorylated SMAD1/5/8. Acts synergistically with SMAD1 and YY1 in bone morphogenetic protein (BMP)-mediated cardiac-specific gene expression. Binds to SMAD binding elements (SBEs) (5'-GTCT/AGAC-3') within BMP response element (BMPRE) of cardiac activating regions (By similarity). Common SMAD (co-SMAD) is the coactivator and mediator of signal transduction by TGF-beta (transforming growth factor). Component of the heterotrimeric SMAD2/SMAD3-SMAD4 complex that forms in the nucleus and is required for the TGF-mediated signaling. Promotes binding of the SMAD2/SMAD4/FAST-1 complex to DNA and provides an activation function required for SMAD1 or SMAD2 to stimulate transcription. Component of the multimeric SMAD3/SMAD4/JUN/FOS complex which forms at the AP1 promoter site; required for synergistic transcriptional activity in response to TGF-beta. May act as a tumor suppressor. Positively regulates PDPK1 kinase activity by stimulating its dissociation from the 14-3-3 protein YWHAQ which acts as a negative regulator.